VILL (Homo sapiens): relations recorded in Comparative Toxicogenomics Database
Pathway Commons computed the links between genes from records about chemicals. Many just mean that two genes share a chemical or a treatment in the cited papers.

VILL has its expression controlled by TGFB1 [PMID 30165855].
VILL is affected by 17beta-estradiol [PMID 30165855]; Butylparaben [PMID 17121429]; Selenium [PMID 19244175]; all-trans-retinoic acid [PMID 33167477]; aristolochic acid A [PMID 33212167]; arsenite(3-) [PMID 23974009]; benzo[a]pyrene [PMID 27901495]; bisphenol A [PMID 31601247]; butanal [PMID 26079696]; cisplatin [PMID 27594783]; copper(II) sulfate [PMID 19549813]; fulvestrant [PMID 31601247]; glycidyl methacrylate [PMID 36641056]; methylparaben [PMID 17121429]; perfluorohexanesulfonic acid [PMID 25812627]; perfluorononanoic acid [PMID 25812627]; perfluorooctane-1-sulfonic acid [PMID 25812627]; perfluorooctanoic acid [PMID 25812627]; propanal [PMID 26079696]; silicon dioxide [PMID 25895662]; urethane [PMID 28818685]; valproic acid [PMID 29154799].